Left side:
- (3R)-hydroxy-(11Z,14Z,17Z,20Z)-hexacosatetraenoyl-CoA [(3R,11Z,14Z,17Z,20Z)-3-hydroxyhexacosatetraenoyl-CoA(4−)]: CHEBI:76420; formula C47H74N7O18P3S, charge -4; SMILES CCCCC/C=C\C/C=C\C/C=C\C/C=C\CCCCCCC[C@@H](O)CC(=O)SCCNC(=O)CCNC(=O)[C@H](O)C(C)(C)COP(=O)([O-])OP(=O)([O-])OC[C@H]1O[C@@H](n2cnc3c(N)ncnc32)[C@H](O)[C@@H]1OP(=O)([O-])[O-]
Right side:
- (2E,11Z,14Z,17Z,20Z)-hexacosapentaenoyl-CoA [(2E,11Z,14Z,17Z,20Z)-hexacosapentaenoyl-CoA(4−)]: CHEBI:76421; formula C47H72N7O17P3S, charge -4; SMILES CCCCC/C=C\C/C=C\C/C=C\C/C=C\CCCCCCC/C=C/C(=O)SCCNC(=O)CCNC(=O)[C@H](O)C(C)(C)COP(=O)([O-])OP(=O)([O-])OC[C@H]1O[C@@H](n2cnc3c(N)ncnc32)[C@H](O)[C@@H]1OP(=O)([O-])[O-]
- H2O [water]: CHEBI:15377; formula H2O, charge 0; SMILES O
Reaction SMILES (left to right): CCCCC/C=C\C/C=C\C/C=C\C/C=C\CCCCCCC[C@@H](O)CC(=O)SCCNC(=O)CCNC(=O)[C@H](O)C(C)(C)COP(=O)([O-])OP(=O)([O-])OC[C@H]1O[C@@H](N2C=NC3=C2N=CN=C3N)[C@H](O)[C@@H]1OP(=O)([O-])[O-]>>CCCCC/C=C\C/C=C\C/C=C\C/C=C\CCCCCCC/C=C/C(=O)SCCNC(=O)CCNC(=O)[C@H](O)C(C)(C)COP(=O)([O-])OP(=O)([O-])OC[C@H]1O[C@@H](N2C=NC3=C2N=CN=C3N)[C@H](O)[C@@H]1OP(=O)([O-])[O-].[H]O[H]
Status: approved, chemically balanced.

Literature: PMID:18554506

These participants make up RHEA:39351: (3R)-hydroxy-(11Z,14Z,17Z,20Z)-hexacosatetraenoyl-CoA = (2E,11Z,14Z,17Z,20Z)-hexacosapentaenoyl-CoA + H2O
Gene Ontology function: GO:0080023 (2E)-enoyl-CoA hydratase activity
Specific form of: a (3R)-3-hydroxyacyl-CoA = a (2E)-enoyl-CoA + H2O (RHEA:26526)
